Cadmium (part 20 of 30)
Mus musculus, Comparative Toxicogenomics Database, MeSH D002104

- [Cadmium Chloride results in increased abundance of Cadmium] which results in increased expression of RPL41 mRNA (PMID 28111341)
- [Cadmium Chloride results in increased abundance of Cadmium] which results in increased expression of RPL5 mRNA (PMID 37236586, 37325564)
- [Cadmium Chloride results in increased abundance of Cadmium] which results in increased expression of RPL6 mRNA (PMID 37325564)
- [Cadmium Chloride results in increased abundance of Cadmium] which results in increased expression of RPL7L1 mRNA (PMID 37325564)
- [Cadmium Chloride results in increased abundance of Cadmium] which results in increased expression of RPN1 mRNA (PMID 37325564)
- [Cadmium Chloride results in increased abundance of Cadmium] which results in increased expression of RPPH1 mRNA (PMID 37236586)
- [Cadmium Chloride results in increased abundance of Cadmium] which results in decreased expression of RPRD1A mRNA (PMID 37236586)
- [Cadmium Chloride results in increased abundance of Cadmium] which results in increased expression of RPS19BP1 mRNA (PMID 37236586)
- [Cadmium Chloride results in increased abundance of Cadmium] which results in decreased expression of RPS20 mRNA (PMID 37236586)
- [Cadmium Chloride results in increased abundance of Cadmium] which results in decreased expression of RPS23 mRNA (PMID 28111341, 37236586)
- [Cadmium Chloride results in increased abundance of Cadmium] which results in decreased expression of RPS24 mRNA (PMID 37236586)
- [Cadmium Chloride results in increased abundance of Cadmium] which results in increased expression of RPS24 mRNA (PMID 37325564)
- [Cadmium Chloride results in increased abundance of Cadmium] which results in increased expression of RPS26 mRNA (PMID 33387572)
- [Cadmium Chloride results in increased abundance of Cadmium] which results in increased expression of RPS26-PS1 mRNA (PMID 33387572)
- [Cadmium Chloride results in increased abundance of Cadmium] which results in decreased expression of RPS27A mRNA (PMID 28111341)
- [Cadmium Chloride results in increased abundance of Cadmium] which results in increased expression of RPS3A1 mRNA (PMID 37325564)
- [Cadmium Chloride results in increased abundance of Cadmium] which results in increased expression of RPS6KA2 mRNA (PMID 37325564)
- [Cadmium Chloride results in increased abundance of Cadmium] which results in increased expression of RPS6KA4 mRNA (PMID 37236586)
- [Cadmium Chloride results in increased abundance of Cadmium] which results in increased expression of RPS6KA6 mRNA (PMID 37325564)
- [Cadmium Chloride results in increased abundance of Cadmium] which results in decreased expression of RPS6KB2 mRNA (PMID 37236586)
- [Cadmium Chloride results in increased abundance of Cadmium] which results in decreased expression of RPS7 mRNA (PMID 37236586)
- [Cadmium Chloride results in increased abundance of Cadmium] which results in decreased expression of RPS9 mRNA (PMID 37236586)
- [Cadmium Chloride results in increased abundance of Cadmium] which results in decreased expression of RRAGC mRNA (PMID 37236586)
- [Cadmium Chloride results in increased abundance of Cadmium] which results in decreased expression of RRAS2 mRNA (PMID 37236586)
- [Cadmium Chloride results in increased abundance of Cadmium] which affects the expression of RREB1 mRNA (PMID 28111341)
- [Cadmium Chloride results in increased abundance of Cadmium] which results in increased expression of RRM1 mRNA (PMID 37325564)
- [Cadmium Chloride results in increased abundance of Cadmium] which results in increased expression of RRM2 mRNA (PMID 37325564)
- [Cadmium Chloride results in increased abundance of Cadmium] which results in increased expression of RRP12 mRNA (PMID 37325564)
- [Cadmium Chloride results in increased abundance of Cadmium] which results in increased expression of RRP1B mRNA (PMID 28111341)
- [Cadmium Chloride results in increased abundance of Cadmium] which results in increased expression of RRP9 mRNA (PMID 37236586)
- [Cadmium Chloride results in increased abundance of Cadmium] which results in increased expression of RRS1 mRNA (PMID 37325564)
- [Cadmium Chloride results in increased abundance of Cadmium] which results in decreased expression of RSAD2 mRNA (PMID 37325564)
- [Cadmium Chloride results in increased abundance of Cadmium] which results in decreased expression of RSF1 mRNA (PMID 37325564)
- [Cadmium Chloride results in increased abundance of Cadmium] which results in increased expression of RSKR mRNA (PMID 37236586)
- [Cadmium Chloride results in increased abundance of Cadmium] which results in decreased expression of RSL1D1 mRNA (PMID 37236586)
- [Tetradecanoylphorbol Acetate co-treated with [Cadmium Chloride results in increased abundance of Cadmium]] affects the expression of RSPO3 mRNA (PMID 31904401)
- [Cadmium Chloride results in increased abundance of Cadmium] which results in decreased expression of RSRP1 mRNA (PMID 37325564)
- [Cadmium Chloride results in increased abundance of Cadmium] which results in increased expression of RSU1 mRNA (PMID 37236586)
- [Cadmium Chloride results in increased abundance of Cadmium] which results in increased expression of RTEL1 mRNA (PMID 28111341, 37236586)
- [Cadmium Chloride results in increased abundance of Cadmium] which results in decreased expression of RTF2 mRNA (PMID 37236586)
- [Cadmium Chloride results in increased abundance of Cadmium] which affects the expression of RTN3 mRNA (PMID 28111341)
- [Cadmium Chloride results in increased abundance of Cadmium] which results in increased expression of RTN4RL1 mRNA (PMID 37236586)
- [Tetradecanoylphorbol Acetate co-treated with [Cadmium Chloride results in increased abundance of Cadmium]] affects the expression of RTP4 mRNA (PMID 31904401)
- [Cadmium Chloride results in increased abundance of Cadmium] which results in increased expression of RUBCN mRNA (PMID 37236586)
- [Cadmium Chloride results in increased abundance of Cadmium] which results in increased expression of RUFY3 mRNA (PMID 37236586)
- [Cadmium Chloride results in increased abundance of Cadmium] which results in decreased expression of RUNDC1 mRNA (PMID 28111341)
- [Cadmium Chloride results in increased abundance of Cadmium] which results in decreased expression of RUNDC3A mRNA (PMID 37236586)
- [Cadmium Chloride results in increased abundance of Cadmium] which results in increased expression of RUNDC3A mRNA (PMID 28111341)
- benzyloxycarbonylvalyl-alanyl-aspartyl fluoromethyl ketone inhibits the reaction [Cadmium results in decreased expression of RUNX2 protein] (PMID 33396178)
- [Cadmium Chloride results in increased abundance of Cadmium] which results in decreased expression of RUSC2 mRNA (PMID 37236586)
- [Cadmium Chloride results in increased abundance of Cadmium] which results in decreased expression of RUVBL1 mRNA (PMID 37236586)
- [Cadmium Chloride results in increased abundance of Cadmium] which results in decreased expression of RWDD2A mRNA (PMID 28111341)
- [Cadmium Chloride results in increased abundance of Cadmium] which results in decreased expression of RWDD3 mRNA (PMID 37236586)
- [Cadmium Chloride results in increased abundance of Cadmium] which results in increased expression of RXRG mRNA (PMID 37236586)
- [Cadmium Chloride results in increased abundance of Cadmium] which results in decreased expression of RXYLT1 mRNA (PMID 37236586)
- [Cadmium Chloride results in increased abundance of Cadmium] which results in increased expression of S100A1 mRNA (PMID 37236586)
- [Cadmium Chloride results in increased abundance of Cadmium] which results in increased expression of S100A16 mRNA (PMID 37236586)
- [Cadmium Chloride results in increased abundance of Cadmium] which results in increased expression of S100A8 mRNA (PMID 37325564)
- [Cadmium Chloride results in increased abundance of Cadmium] which results in decreased expression of S100G mRNA (PMID 37325564)
- [Cadmium Chloride results in increased abundance of Cadmium] which results in increased expression of S1PR1 mRNA (PMID 37236586)
- [Cadmium Chloride results in increased abundance of Cadmium] which results in decreased expression of SAA1 mRNA (PMID 37236586)
- [Cadmium Chloride results in increased abundance of Cadmium] which results in increased expression of SAC3D1 mRNA (PMID 37236586)
- [Cadmium Chloride results in increased abundance of Cadmium] which results in decreased expression of SACM1L mRNA (PMID 37236586)
- [Cadmium Chloride results in increased abundance of Cadmium] which results in decreased expression of SACS mRNA (PMID 37236586)
- [Cadmium Chloride results in increased abundance of Cadmium] which results in decreased expression of SAE1 mRNA (PMID 28111341)
- [Cadmium Chloride results in increased abundance of Cadmium] which results in increased expression of SAE1 mRNA (PMID 37236586)
- [Cadmium Chloride results in increased abundance of Cadmium] which results in decreased expression of SAFB mRNA (PMID 37236586, 37325564)
- [Cadmium Chloride results in increased abundance of Cadmium] which results in decreased expression of SALL1 mRNA (PMID 37236586)
- [Cadmium Chloride results in increased abundance of Cadmium] which results in increased expression of SAMD9L mRNA (PMID 37236586)
- [Cadmium Chloride results in increased abundance of Cadmium] which results in decreased expression of SAMTOR mRNA (PMID 37236586)
- [Cadmium Chloride results in increased abundance of Cadmium] which results in decreased expression of SAP130 mRNA (PMID 37236586)
- [Cadmium Chloride results in increased abundance of Cadmium] which results in increased expression of SAR1B mRNA (PMID 37325564)
- [Cadmium Chloride results in increased abundance of Cadmium] which results in decreased expression of SARS1 mRNA (PMID 37236586)
- [Cadmium Chloride results in increased abundance of Cadmium] which results in increased expression of SARS2 mRNA (PMID 37236586)
- [Cadmium Chloride results in increased abundance of Cadmium] which results in increased expression of SASH1 mRNA (PMID 37236586)
- [Cadmium Chloride results in increased abundance of Cadmium] which results in decreased expression of SASS6 mRNA (PMID 28111341)
- [Cadmium Chloride results in increased abundance of Cadmium] which results in decreased expression of SAT1 mRNA (PMID 37236586)
- [Cadmium Chloride results in increased abundance of Cadmium] which results in decreased expression of SAV1 mRNA (PMID 37236586)
- [Cadmium Chloride results in increased abundance of Cadmium] which affects the expression of SAYSD1 mRNA (PMID 37236586)
- [Cadmium Chloride results in increased abundance of Cadmium] which results in decreased expression of SBDS mRNA (PMID 37236586)
- [Cadmium Chloride results in increased abundance of Cadmium] which results in decreased expression of SBNO2 mRNA (PMID 37325564)
- [Cadmium Chloride results in increased abundance of Cadmium] which results in decreased expression of SCAF8 mRNA (PMID 37236586)
- [Cadmium Chloride results in increased abundance of Cadmium] which affects the expression of SCAMP3 mRNA (PMID 37236586)
- [Cadmium Chloride results in increased abundance of Cadmium] which results in increased expression of SCAND1 mRNA (PMID 28111341)
- [Cadmium Chloride results in increased abundance of Cadmium] which results in decreased expression of SCAPER mRNA (PMID 37236586)
- [Cadmium Chloride results in increased abundance of Cadmium] which results in decreased expression of SCARA5 mRNA (PMID 37236586)
- [Cadmium Chloride results in increased abundance of Cadmium] which results in increased expression of SCARA5 mRNA (PMID 37325564)
- [Cadmium Chloride results in increased abundance of Cadmium] which results in decreased expression of SCARNA2 mRNA (PMID 37236586)
- [Cadmium Chloride results in increased abundance of Cadmium] which results in increased expression of SCD1 mRNA (PMID 37325564, 38382403)
- [Cadmium Chloride results in increased abundance of Cadmium] which results in decreased expression of SCLT1 mRNA (PMID 37236586)
- [Cadmium Chloride results in increased abundance of Cadmium] which results in decreased expression of SCN4B mRNA (PMID 37236586)
- [Cadmium Chloride results in increased abundance of Cadmium] which results in increased expression of SCN5A mRNA (PMID 37325564)
- [Cadmium Chloride results in increased abundance of Cadmium] which results in increased expression of SCP2 mRNA (PMID 38382403)
- [Cadmium Chloride results in increased abundance of Cadmium] which results in increased expression of SCRIB mRNA (PMID 37236586)
- [Tetradecanoylphorbol Acetate co-treated with [Cadmium Chloride results in increased abundance of Cadmium]] affects the expression of SCRN1 mRNA (PMID 31904401)
- [Cadmium Chloride results in increased abundance of Cadmium] which results in increased expression of SCRN2 mRNA (PMID 37236586)
- [Cadmium Chloride results in increased abundance of Cadmium] which results in decreased expression of SCRN3 mRNA (PMID 37236586)
- [Cadmium Chloride results in increased abundance of Cadmium] which results in decreased expression of SCTR mRNA (PMID 37325564)
- [Cadmium Chloride results in increased abundance of Cadmium] which results in increased expression of SDAD1 mRNA (PMID 37325564)
- [Cadmium Chloride results in increased abundance of Cadmium] which results in increased expression of SDC1 mRNA (PMID 37325564)
- [Cadmium Chloride results in increased abundance of Cadmium] which results in increased expression of SDC3 mRNA (PMID 37236586)
- [Cadmium Chloride results in increased abundance of Cadmium] which results in increased expression of SDF2 mRNA (PMID 37236586)
- [Cadmium Chloride results in increased abundance of Cadmium] which results in decreased expression of SDHA mRNA (PMID 33038468)
- [Cadmium Chloride results in increased abundance of Cadmium] which results in increased oxidation of SDHA protein (PMID 30529385)
- [Cadmium Chloride results in increased abundance of Cadmium] which results in increased expression of SDHC mRNA (PMID 37236586)
- [Cadmium Chloride results in increased abundance of Cadmium] which results in decreased expression of SDK2 mRNA (PMID 37236586)
- [Cadmium Chloride results in increased abundance of Cadmium] which results in decreased expression of SDSL mRNA (PMID 37236586)
- [Cadmium Chloride results in increased abundance of Cadmium] which results in decreased expression of SEC14L2 mRNA (PMID 37236586)
- [Cadmium Chloride results in increased abundance of Cadmium] which results in decreased expression of SEC14L4 mRNA (PMID 37236586)
- [Cadmium Chloride results in increased abundance of Cadmium] which results in increased expression of SEC16B mRNA (PMID 37236586)
- [Cadmium Chloride results in increased abundance of Cadmium] which results in increased expression of SEC22A mRNA (PMID 37325564)
- [Cadmium Chloride results in increased abundance of Cadmium] which affects the expression of SEC24C mRNA (PMID 28111341)
- [Cadmium Chloride results in increased abundance of Cadmium] which results in decreased expression of SEC61A1 mRNA (PMID 37236586)
- [Cadmium Chloride results in increased abundance of Cadmium] which results in increased expression of SEC61B mRNA (PMID 37236586)
- [Cadmium Chloride results in increased abundance of Cadmium] which results in decreased expression of SEH1L mRNA (PMID 37236586)
- [Cadmium Chloride results in increased abundance of Cadmium] which results in increased expression of SELENOF mRNA (PMID 37325564)
- [Cadmium Chloride results in increased abundance of Cadmium] which results in increased expression of SELENOP mRNA (PMID 37325564)
- [Cadmium Chloride results in increased abundance of Cadmium] which results in increased expression of SELENOS mRNA (PMID 37236586)
- [Cadmium Chloride results in increased abundance of Cadmium] which affects the expression of SEMA3B mRNA (PMID 28111341)
- [Cadmium Chloride results in increased abundance of Cadmium] which results in increased expression of SEMA3C mRNA (PMID 36114956)
- [Cadmium Chloride results in increased abundance of Cadmium] which results in decreased expression of SEMA3D mRNA (PMID 37236586)
- [Cadmium Chloride results in increased abundance of Cadmium] which results in increased expression of SEMA3E mRNA (PMID 37325564)
- [Cadmium Chloride results in increased abundance of Cadmium] which results in increased expression of SEMA4D mRNA (PMID 37236586)
- [Cadmium Chloride results in increased abundance of Cadmium] which results in decreased expression of SEMA5B mRNA (PMID 37325564)
- [Cadmium Chloride results in increased abundance of Cadmium] which results in increased expression of SEMA6D mRNA (PMID 37236586)
- [Cadmium Chloride results in increased abundance of Cadmium] which results in decreased expression of SENP1 mRNA (PMID 37236586)
- [Cadmium Chloride results in increased abundance of Cadmium] which results in decreased expression of SENP3 mRNA (PMID 28111341)
- [Cadmium Chloride results in increased abundance of Cadmium] which results in decreased expression of SENP6 mRNA (PMID 37236586)
- [Cadmium Chloride results in increased abundance of Cadmium] which results in increased expression of SEPSECS mRNA (PMID 37236586)
- [Cadmium Chloride results in increased abundance of Cadmium] which results in increased expression of SEPTIN4 mRNA (PMID 28111341)
- [Cadmium Chloride results in increased abundance of Cadmium] which results in increased expression of SERHL mRNA (PMID 37236586)
- [Cadmium Chloride results in increased abundance of Cadmium] which results in increased expression of SERINC1 mRNA (PMID 37325564)
- [Cadmium Chloride results in increased abundance of Cadmium] which results in decreased expression of SERINC3 mRNA (PMID 37236586)
- [Cadmium Chloride results in increased abundance of Cadmium] which results in decreased expression of SERP1 mRNA (PMID 37236586)
- [Cadmium Chloride results in increased abundance of Cadmium] which results in decreased expression of SERPINA10 mRNA (PMID 28111341)
- [Cadmium Chloride results in increased abundance of Cadmium] which results in increased expression of SERPINA11 mRNA (PMID 37236586)
- [Cadmium Chloride results in increased abundance of Cadmium] which results in increased expression of SERPINA12 mRNA (PMID 37236586)
- [Cadmium Chloride results in increased abundance of Cadmium] which results in increased expression of SERPINA1C mRNA (PMID 37236586)
- [Cadmium Chloride results in increased abundance of Cadmium] which results in increased expression of SERPINA1E mRNA (PMID 37236586)
- [Cadmium Chloride results in increased abundance of Cadmium] which results in increased expression of SERPINA3C mRNA (PMID 37236586)
- [Cadmium Chloride results in increased abundance of Cadmium] which results in decreased expression of SERPINA3K mRNA (PMID 37236586)
- [Cadmium Chloride results in increased abundance of Cadmium] which results in decreased expression of SERPINA3M mRNA (PMID 37236586)
- [Cadmium Chloride results in increased abundance of Cadmium] which results in decreased expression of SERPINA3N mRNA (PMID 37236586)
- [Cadmium Chloride results in increased abundance of Cadmium] which results in increased expression of SERPINB8 mRNA (PMID 37236586)
- [Cadmium Chloride results in increased abundance of Cadmium] which results in increased expression of SERPINB9 mRNA (PMID 37236586)
- [Cadmium Chloride results in increased abundance of Cadmium] which results in increased expression of SERPINE1 mRNA (PMID 37236586, 37325564)
- Cadmium promotes the reaction [Dietary Fats results in increased expression of SERPINE1 protein] (PMID 34875320)
- [Cadmium Chloride results in increased abundance of Cadmium] which results in decreased expression of SERPINE2 mRNA (PMID 37236586)
- [Cadmium Chloride results in increased abundance of Cadmium] which results in decreased expression of SESN1 mRNA (PMID 37236586)
- [Cadmium Chloride results in increased abundance of Cadmium] which results in decreased expression of SESN2 mRNA (PMID 37236586)
- [Cadmium Chloride results in increased abundance of Cadmium] which results in decreased expression of SESTD1 mRNA (PMID 37236586)
- [Cadmium Chloride results in increased abundance of Cadmium] which results in increased expression of SET mRNA (PMID 28111341)
- [Cadmium Chloride results in increased abundance of Cadmium] which results in decreased expression of SETD2 mRNA (PMID 37236586)
- [Cadmium Chloride results in increased abundance of Cadmium] which results in increased expression of SETD5 mRNA (PMID 37236586)
- [Cadmium Chloride results in increased abundance of Cadmium] which results in decreased expression of SETD7 mRNA (PMID 37236586)
- [Cadmium Chloride results in increased abundance of Cadmium] which results in decreased expression of SETDB2 mRNA (PMID 37236586)
- [Cadmium Chloride results in increased abundance of Cadmium] which results in decreased expression of SETX mRNA (PMID 37236586)
- [Cadmium Chloride results in increased abundance of Cadmium] which results in decreased expression of SFI1 mRNA (PMID 37325564)
- [Cadmium Chloride results in increased abundance of Cadmium] which results in decreased expression of SFN mRNA (PMID 37325564)
- [Cadmium Chloride results in increased abundance of Cadmium] which results in decreased expression of SFR1 mRNA (PMID 37236586)
- [Tetradecanoylphorbol Acetate co-treated with [Cadmium Chloride results in increased abundance of Cadmium]] affects the expression of SFRP2 mRNA (PMID 31904401)
- [Cadmium Chloride results in increased abundance of Cadmium] which results in increased expression of SFT2D3 mRNA (PMID 37236586, 37325564)
- [Cadmium Chloride results in increased abundance of Cadmium] which results in increased expression of SFXN1 mRNA (PMID 37325564)
- [Cadmium Chloride results in increased abundance of Cadmium] which results in increased expression of SFXN5 mRNA (PMID 37236586)
- [Cadmium Chloride results in increased abundance of Cadmium] which results in decreased expression of SGCE mRNA (PMID 37236586)
- [Cadmium Chloride results in increased abundance of Cadmium] which results in decreased expression of SGK1 mRNA (PMID 37236586)
- [Cadmium Chloride results in increased abundance of Cadmium] which results in decreased expression of SGK2 mRNA (PMID 37236586)
- [Cadmium Chloride results in increased abundance of Cadmium] which results in increased expression of SGK2 mRNA (PMID 37236586)
- [Cadmium Chloride results in increased abundance of Cadmium] which results in increased expression of SGK3 mRNA (PMID 37325564)
- [Cadmium Chloride results in increased abundance of Cadmium] which results in decreased expression of SGMS1 mRNA (PMID 37236586)
- [Cadmium Chloride results in increased abundance of Cadmium] which results in decreased expression of SGO2A mRNA (PMID 37236586)
- [Cadmium Chloride results in increased abundance of Cadmium] which results in increased expression of SGPP1 mRNA (PMID 37325564)
- [Cadmium Chloride results in increased abundance of Cadmium] which results in decreased expression of SGSH mRNA (PMID 37236586)
- [Cadmium Chloride results in increased abundance of Cadmium] which results in increased expression of SGTA mRNA (PMID 37236586)
- [Cadmium Chloride results in increased abundance of Cadmium] which results in decreased expression of SH2B1 mRNA (PMID 37236586)
- [Cadmium Chloride results in increased abundance of Cadmium] which results in increased expression of SH2B2 mRNA (PMID 28111341)
- [Cadmium Chloride results in increased abundance of Cadmium] which affects the expression of SH2B3 mRNA (PMID 28111341)
- [Cadmium Chloride results in increased abundance of Cadmium] which results in increased expression of SH2D4B mRNA (PMID 37236586)
- [Cadmium Chloride results in increased abundance of Cadmium] which results in increased expression of SH3BP1 mRNA (PMID 37236586)
- [Cadmium Chloride results in increased abundance of Cadmium] which results in decreased expression of SH3BP5L mRNA (PMID 37325564)
- [Cadmium Chloride results in increased abundance of Cadmium] which results in increased expression of SH3D19 mRNA (PMID 37236586)
- [Cadmium Chloride results in increased abundance of Cadmium] which results in increased expression of SH3GLB1 mRNA (PMID 37236586)
- [Cadmium Chloride results in increased abundance of Cadmium] which results in decreased expression of SH3GLB2 mRNA (PMID 37236586)
- [Cadmium Chloride results in increased abundance of Cadmium] which results in decreased expression of SH3KBP1 mRNA (PMID 37236586)
- [Cadmium Chloride results in increased abundance of Cadmium] which results in decreased expression of SH3TC1 mRNA (PMID 37325564)
- [Cadmium Chloride results in increased abundance of Cadmium] which results in increased expression of SH3TC2 mRNA (PMID 37236586)
- [Cadmium Chloride results in increased abundance of Cadmium] which results in increased expression of SHANK1 mRNA (PMID 28111341)
- [Cadmium Chloride results in increased abundance of Cadmium] which results in decreased expression of SHANK2 mRNA (PMID 28111341)
- [Cadmium Chloride results in increased abundance of Cadmium] which results in increased expression of SHANK2 mRNA (PMID 37236586)
- [Cadmium Chloride results in increased abundance of Cadmium] which results in decreased expression of SHARPIN mRNA (PMID 37236586)
- [Cadmium Chloride results in increased abundance of Cadmium] which results in increased expression of SHC1 mRNA (PMID 28111341)
- [Cadmium Chloride results in increased abundance of Cadmium] which results in decreased expression of SHCBP1L mRNA (PMID 37236586)
- [Cadmium Chloride results in increased abundance of Cadmium] which results in decreased expression of SHF mRNA (PMID 37236586)
- [Cadmium Chloride results in increased abundance of Cadmium] which results in decreased expression of SHFL mRNA (PMID 37325564)
- [Cadmium Chloride results in increased abundance of Cadmium] which results in increased expression of SHFL mRNA (PMID 37236586)
- [Cadmium Chloride results in increased abundance of Cadmium] which results in increased expression of SHH mRNA (PMID 36114956)
- [Cadmium Chloride results in increased abundance of Cadmium] which results in increased expression of SHKBP1 mRNA (PMID 37236586)
- [Cadmium Chloride results in increased abundance of Cadmium] which results in decreased expression of SHLD1 mRNA (PMID 37236586)
- [Cadmium Chloride results in increased abundance of Cadmium] which results in increased expression of SHMT1 mRNA (PMID 37236586)
- [Cadmium Chloride results in increased abundance of Cadmium] which results in increased expression of SHMT2 mRNA (PMID 37236586)
- [Cadmium Chloride results in increased abundance of Cadmium] which results in decreased expression of SHOC2 mRNA (PMID 37236586)
- [Cadmium Chloride results in increased abundance of Cadmium] which results in increased expression of SHPRH mRNA (PMID 37236586)
- [Cadmium Chloride results in increased abundance of Cadmium] which results in increased expression of SHQ1 mRNA (PMID 37236586)
- [Cadmium Chloride results in increased abundance of Cadmium] which results in decreased expression of SHROOM1 mRNA (PMID 37236586)
- [Cadmium Chloride results in increased abundance of Cadmium] which results in decreased expression of SHROOM2 mRNA (PMID 37236586)
- [Cadmium Chloride results in increased abundance of Cadmium] which results in increased expression of SHROOM3 mRNA (PMID 37236586)
- [Cadmium Chloride results in increased abundance of Cadmium] which results in decreased expression of SHROOM4 mRNA (PMID 37236586)
- [Cadmium Chloride results in increased abundance of Cadmium] which results in decreased expression of SIAH1A mRNA (PMID 37236586)
- [Cadmium Chloride results in increased abundance of Cadmium] which results in increased expression of SIAH2 mRNA (PMID 37236586)
- [Cadmium Chloride results in increased abundance of Cadmium] which results in increased expression of SIGLEC1 mRNA (PMID 37236586)
- [Cadmium Chloride results in increased abundance of Cadmium] which results in increased expression of SIK1 mRNA (PMID 37236586)
- [Cadmium Chloride results in increased abundance of Cadmium] which results in decreased expression of SIK2 mRNA (PMID 37236586)
- [Cadmium Chloride results in increased abundance of Cadmium] which results in decreased expression of SIK3 mRNA (PMID 37236586)
- [Cadmium Chloride results in increased abundance of Cadmium] which results in increased expression of SIPA1 mRNA (PMID 37236586)
- [Cadmium Chloride results in increased abundance of Cadmium] which affects the expression of SIPA1L1 mRNA (PMID 37236586)
- [Cadmium Chloride results in increased abundance of Cadmium] which results in decreased expression of SIPA1L2 mRNA (PMID 28111341)
- [Cadmium Chloride results in increased abundance of Cadmium] which results in increased expression of SIRPA mRNA (PMID 37236586)
- [Cadmium Chloride results in increased abundance of Cadmium] which results in decreased expression of SIRT1 mRNA (PMID 28111341)
- [Cadmium Chloride results in increased abundance of Cadmium] which results in increased expression of SIRT1 protein (PMID 37022104)
- Polystyrenes promotes the reaction [[Cadmium Chloride results in increased abundance of Cadmium] which results in increased expression of SIRT1 protein] (PMID 37022104)
- [Cadmium Chloride results in increased abundance of Cadmium] which results in increased expression of SIRT3 mRNA (PMID 37236586)
- Resveratrol inhibits the reaction [Cadmium results in decreased expression of SIRT3 protein] (PMID 28286268)
- SIRT3 protein affects the reaction [Resveratrol inhibits the reaction [Cadmium results in decreased expression of SOD2 protein]] (PMID 28286268)
- [Cadmium Chloride results in increased abundance of Cadmium] which results in increased expression of SIX2 mRNA (PMID 37325564)
- [Cadmium Chloride results in increased abundance of Cadmium] which results in decreased expression of SIX5 mRNA (PMID 37325564)
- [Cadmium Chloride results in increased abundance of Cadmium] which results in increased expression of SIX5 mRNA (PMID 37236586)
